Metabolic engineering strategies for the production hyaluronic acid from the simultaneous consumption of glucose and galactose in E
Metabolic Engineering of Escherichia coli for the Production of Hyaluronic Acid From Glucose and Galactose. Ji Eun Woo, et al. Front Bioeng Biotechnol. 2019;7:351. PMC6881274, F1

Metabolic engineering strategies for the production hyaluronic acid from the simultaneous consumption of glucose and galactose in E. coli. “X” indicates gene knockout. Thick black arrow indicates Leloir pathway, which was activated by knockout of the galR and galS genes in order to enhance the galactose consumption in the co-fermentation with glucose. Thick green arrow indicates the UDP-glucuronic acid biosynthesis pathway, which was reinforced by overexpression of the galU and udg genes under control of the trc promoter. Thick blue arrow indicates the UDP-N-acetyl glucosamine biosynthesis pathway, which was reinforced by overexpression of the glmU, glmS, and glmM genes under control of the trc promoter. Thick orange arrow indicates the heterologous expression of the hasA gene from S. zooepidemicus. Dashed line indicates unannotated pathway in glycogen metabolism (Long et al., ). Gene and its coding enzyme: galR, DNA-binding transcriptional repressor; galS, DNA-binding transcriptional isorepressor; galK, galactokinase; galT, galactose-1-phosphate uridylyltransferase; galE, UDP-galactose-4-epimerase; pgm, phosphoglucomutase; pgi, glucosephosphate isomerase; zwf, glucose-6-phosphate dehydrogenase; galU, glucose-1-phosphate uridylytransferase; ugd, UDP-glucose 6-dehydrogenase; glmS, L-glutamine:D-fructose-6-phosphate aminotransferase; glmM, phosphoglucosamine mutase; glmU, glucosamine-1-phosphate N-acetyltransferase; pfkA, 6-phosphofructokinase I; pfkB, 6-phosphofructokinase II; and hasA, hyaluronic acid synthase from S. zooepidemicus ATCC 35246.
